Organism: Homo sapiens
Source: UniProt tissue, tissue

Members (4):
1. GIMAP5, GPR18, PCDH15, SYTL2

Category: CD4